MNXR200428: alanine--tRNA ligase

Reaction: diphosphate + a seryl-[tRNAAla] + AMP = ATP + L-serine + a tRNAAla
Not balanced or not checked.
Compounds:
- diphosphate (MNXM11; chebi:33019), HO7P2, charge -3, SMILES [H]OP(=O)([O-])OP(=O)([O-])[O-]
- a seryl-[tRNAAla] (MNXM1563197; metacycM:seryl-tRNAAla), C31H40N12O23P3*, charge -2, SMILES [*]OP(=O)([O-])OC[C@H]1O[C@@H](N2C=CC(N)=NC2=O)[C@H](O)[C@@H]1OP(=O)([O-])OC[C@H]1O[C@@H](N2C=CC(N)=NC2=O)[C@H](O)[C@@H]1OP(=O)([O-])OC[C@H]1O[C@@H](N2C=NC3=C(N)N=CN=C32)[C@H](OC(=O)[C@@H]([NH3+])CO)[C@@H]1O
- AMP (MNXM728294; chebi:456215), C10H12N5O7P, charge -2, SMILES NC1=NC=NC2=C1N=CN2[C@@H]1O[C@H](COP(=O)([O-])[O-])[C@@H](O)[C@H]1O
- ATP (MNXM3; chebi:30616), C10H12N5O13P3, charge -4, SMILES NC1=NC=NC2=C1N=CN2[C@@H]1O[C@H](COP(=O)([O-])OP(=O)([O-])OP(=O)([O-])[O-])[C@@H](O)[C@H]1O
- L-serine (MNXM737787; chebi:33384), C3H7NO3, charge 0, SMILES [NH3+][C@@H](CO)C(=O)[O-]
- a tRNAAla (MNXM89576; metacycM:ALA-tRNAs), C28H34N11O21P3*, charge -3, SMILES [*]OP(=O)([O-])OC[C@H]1O[C@@H](N2C=CC(N)=NC2=O)[C@H](O)[C@@H]1OP(=O)([O-])OC[C@H]1O[C@@H](N2C=CC(N)=NC2=O)[C@H](O)[C@@H]1OP(=O)([O-])OC[C@H]1O[C@@H](N2C=NC3=C(N)N=CN=C32)[C@H](O)[C@@H]1O
EC numbers: 6.1.1.7 (alanine--tRNA ligase)

The same reaction in each source database:
- MetaCyc RXN-23960: a tRNAAla + L-serine + ATP => a seryl-[tRNAAla] + diphosphate + AMP
